Assembly of the pre-replicative complex

Organism: Homo sapiens
Source: Reactome R-HSA-68867; GO: pre-replicative complex assembly (GO:0036388)

Part of: DNA Replication Pre-Initiation
Child pathways:
- Assembly of the ORC complex at the origin of replication
- CDC6 association with the ORC:origin complex

DNA replication pre-initiation in eukaryotic cells begins with the formation of the pre-replicative complex (pre-RC) during the late M phase and continues in the G1 phase of the mitotic cell cycle, a process also called DNA replication origin licensing. The association of initiation proteins (ORC, Cdc6, Cdt1, Mcm2-7) with the origin of replication in both S. cerevisiae and humans has been demonstrated by chromatin immunoprecipitation experiments. In S. cerevisiae, pre-replicative complexes are assembled from late M to G1. In mammalian cells as well, pre-replicative complexes are assembled from late M to G1, as shown by biochemical fractionation and immunostaining. There are significant sequence similarities among some of the proteins in the pre-replicative complex. The ORC subunits Orc1, Orc4 and Orc5 are homologous to one another and to Cdc6. The six subunits of the Mcm2-7 complex are homologous to one another. In addition, Orc1, Orc4, Orc5, Cdc6, and the Mcm2-7 subunits, are members of the AAA+ superfamily of ATPases. Since the initial identification of these pre-RC components other factors that participate in this complex have been found, including Cdt1 in human, Xenopus, S. pombe, and S. cerevisiae cells.
Evidence (PubMed): 11046155, 9829972, 9288745, 9335335, 9407030, 9927482, 11801723

Steps in order:

Step 1: MCM4, MCM6 and MCM7 form a heterotrimer
MCM4, MCM6 and MCM7 form a complex that has a DNA helicase activity (Sato et al. 2000).
Equation: Mcm6 + Mcm4 + Mcm7 => MCM4:MCM6:MCM7
Location: nucleoplasm
Where:
  MCM4:MCM6:MCM7 = complex of Mcm6, Mcm4, Mcm7
Evidence (PubMed): 10884341
Next: step 2

Step 2: MCM2 binds MCM4:MCM6:MCM7 heterotrimer
MCM2 binds to the complex of MCM4, MCM6 and MCM7 and inhibits its DNA helicase activity (Sato et al. 2000). Association of the complex of MCM4, MCM6 and MCM7 with the complex of MCM3 and MCM5 inhibits the DNA helicase activity (Sato et al. 2000).
Equation: MCM4:MCM6:MCM7 + Mcm2 => MCM2:MCM4:MCM6:MCM7
Location: nucleoplasm
Where:
  MCM2:MCM4:MCM6:MCM7 = complex of MCM4:MCM6:MCM7, Mcm2
Evidence (PubMed): 10884341
Next: step 4

Step 3: MCM3 binds MCM5
MCM3 can form a complex with MCM5 in the absence of other MCM complex subunits. This complex does not possess a DNA helicase activity (Sato et al. 2000). The complex of MCM3 and MCM5 was reported to play a role in transcriptional regulation in addition to its involvement in DNA replication (DaFonseca and Zhang 2001).
Equation: Mcm3 + Mcm5 => MCM3:MCM5
Location: nucleoplasm
Where:
  MCM3:MCM5 = complex of Mcm3, Mcm5
Evidence (PubMed): 11248027, 10884341
Next: step 4

Step 4: Formation of MCM2-7 complex
Six homologous minichromosome maintenance proteins, MCM2, MCM3, MCM4, MCM5, MCM6 and MCM7, form the evolutionarily conserved MCM2-7 complex, which functions as the core eukaryotic replicated DNA helicase. The structure of the complex is conserved from yeast (Li et al. 2015) to humans (Boskovic et al. 2016), representing an open hexameric ring, with a gate between subunits MCM2 and MCM5. The gate is thought to close and open the MCM2-7 ring to encircle DNA. Each MCM subunit contains an N-terminal DNA interacting and assembly domain and a C-terminal ATP-binding domain.
Equation: MCM3:MCM5 + MCM2:MCM4:MCM6:MCM7 => MCM2-7
Location: nucleoplasm
Where:
  MCM2-7 = complex of MCM3:MCM5, MCM2:MCM4:MCM6:MCM7
Evidence (PubMed): 26222030, 27249176
Next: step 5

Step 5: CDT1 binds MCM2-7
While the interaction between CDT1 and the MCM2-7 complex was confirmed in human (Wu et al. 2014) and other mammalian cells (Cook et al. 2004), as well as in the fruit fly (Costa et al. 2011), the mechanism of interaction has only been studied in detail in yeast. From yeast studies, CDT1 binds to the MCM2-7 complex by interacting with its MCM2 and MCM6 subunits (Kawasaki et al. 2006; Remus et al. 2009), resulting in the formation of a hetero-heptameric CDT1:MCM2-7 complex (Sun et al. 2013). CDT1 binding relieves the autoinhibitory action of the MCM6 subunit that prevents association of the MCM2-7 complex with the complex of ORC and CDC6 in the absence of CDT1 (Fernández-Cid et al. 2013, Sun et al. 2013).
Equation: MCM2-7 + CDT1 => CDT1:MCM2-7
Location: nucleoplasm
Where:
  CDT1:MCM2-7 = complex of MCM2-7, CDT1
Evidence (PubMed): 23851460, 16824194, 25231993, 14672932, 23603117, 19896182
Next: step 6

Step 6: CDT1-mediated loading of MCM2-7 to replication origins
While the simultaneous binding of CDT1 to the MCM2-7 complex and CDC6, as well as the interaction between MCM2-7 and CDC6 at the origin of replication was demonstrated in human cells (Wohlschlegel et al. 2000; Wu et al. 2014), the mechanism has been studied in detail only in the budding yeast (Sun et al. 2013; Fernández-Cid et al. 2013). Based on yeast studies, CDT1 binding to the MCM2-7 complex induces a structural change in the MCM2-7 that relieves MCM2-7 autoinhibition by the C-terminus of its MCM6 subunit, enabling a direct association between MCM2-7 and CDC6 bound to the ORC(1-6) complex at the replication origin (Fernández-Cid et al. 2013). As a result, the OCCM complex is formed, which contains ORC(1-6), CDC6, CDT1 and MCM2-7 bound to the replication origin (Fernández-Cid et al. 2013, Sun et al. 2013). The binding of geminin (GMNN) to CDT1 inhibits CDT1-mediated loading of the MCM2-7 complex to replication origins (Wohlschlegel et al. 2000).
Equation: CDT1:MCM2-7 + ORC(1-6):CDC6:origin of replication => OCCM
Location: nucleoplasm
Where:
  ORC(1-6):CDC6:origin of replication = complex of ORC(1-6):origin of replication, CDC6
  ORC(1-6):origin of replication = complex of p-T195-ORC6, ORC(1-5):origin of replication
  p-T195-ORC6: with O-phospho-L-threonine at 195
  ORC(1-5):origin of replication = complex of ORC(1-5), origin of replication
  ORC(1-5) = complex of ORC(2-5), Orc1
  ORC(2-5) = complex of Orc4, ORC2:ORC3:ORC5
  ORC2:ORC3:ORC5 = complex of ORC2:ORC3, Orc5
  ORC2:ORC3 = complex of Orc3, Orc2
  OCCM = complex of CDT1:MCM2-7, ORC(1-6):CDC6:origin of replication
Evidence (PubMed): 23851460, 11125146, 25231993, 23603117
Next: step 7

Step 7: ATP-dependent release of CDT1 from the OCCM complex
Based on studies in budding yeast, once the initial complex of ORC(1-6), CDC6, CDT1 and MCM2-7 (OCCM) is formed, CDT1 is released from DNA in an ATP-dependent manner. The ATPase activity of CDC6 is necessary for CDT1 release, but ATPase activities of other ATPases in the complex (e.g. ORC1) may contribute to CDT1 release. ORC6 is necessary for the retention of MCM2-7 after ATP hydrolysis (Fernández-Cid et al. 2013).
Equation: OCCM + ATP => ADP + OCM + CDT1
Location: nucleoplasm
Catalysed by: OCCM, ATP hydrolysis activity (active unit: CDC6) (EC 3.6.1.3)
Where:
  OCM = complex of MCM2-7, ORC(1-6):CDC6:origin of replication
Evidence (PubMed): 23603117
Next: step 8

Step 8: CDT1-mediated formation of MCM2-7 double hexamer at the replication origin
Based on studies in budding yeast, after CDT1-mediated loading of the MCM2-7 complex to CDC6 bound to the ORC(1-6) complex at the replication origin and ATP-dependent release of CDT1, another complex of CDT1 and MCM2-7 is loaded, resulting in the formation of the salt-stable double hexamer of MCM2-7 (Fernández-Cid et al. 2013). MCM2-7 double hexamers are connected head-to-head via their N-terminal rings. DNA runs through a central channel in the double hexamer (Remus et al. 2009). In a study using human proteins, it was suggested that geminin inhibits the formation of salt-resistant pre-replicative complexes (Wu et al. 2014), possibly by interfering with CDT1-mediated loading of the second MCM2-7 hexamer.
Equation: CDT1:MCM2-7 + OCM => CDT1 + ORC(1-6):CDC6:origin or replication:MCM2-7 double hexamer
Location: nucleoplasm
Where:
  ORC(1-6):CDC6:origin or replication:MCM2-7 double hexamer = complex of MCM2-7 double hexamer, ORC(1-6):CDC6:origin of replication
  MCM2-7 double hexamer = complex of 2 MCM2-7
Evidence (PubMed): 25231993, 23603117, 19896182

Step 9: The geminin component of geminin:Cdt1 complexes is ubiquitinated, releasing Cdt1
From the end of anaphase and throughout G1, the Cdh1 (FZR1) containing anaphase-promoting complex (APC/C:Cdh1) ubiquitinates geminin (GMNN), targeting it for degradation and enabling release of CDT1 and the subsequent association of CDT1 with the replication origins.The presence of an APC destruction box in geminin and its APC/C-mediated ubiquitination and degradation was first demonstrated in Xenopus egg extracts (McGarry and Kirschner 1998) and was later confirmed in human cells, where it was shown to largely depend on Cdh1 and not Cdc20 component of the APC/C (Pfleger et al. 2001; Di Fiore and Pines 2007; Machida and Dutta 2007). Emi1 (FBXO5) mediated inhibition of the APC/C:Cdh1 complex in S and G2 phases is needed for stabilization of geminin and prevention of re-replication (Di Fiore and Pines 2007; Machida and Dutta 2007).
Equation: CDT1:GMNN + 3 Ubiquitin => PolyUb-GMNN + CDT1
Location: nucleoplasm
Catalysed by: phospho-Cdh1:phospho-APC/C complex, ubiquitin-protein transferase activity (active unit: phosphorylated anaphase promoting complex (APC/C)) (EC 6.3.2.19)
Where:
  CDT1:GMNN = complex of GMNN, CDT1
  Ubiquitin = any of RPS27A(1-76), UBA52(1-76), UBB(1-76), UBB(77-152), UBB(153-228), UBC(1-76), UBC(77-152), UBC(153-228), UBC(229-304), UBC(305-380), UBC(381-456), UBC(457-532), UBC(533-608), UBC(609-684)
  PolyUb-GMNN: with ubiquitinylated lysine
  phospho-Cdh1:phospho-APC/C complex = complex of phosphorylated anaphase promoting complex (APC/C), p-FZR1
  phosphorylated anaphase promoting complex (APC/C) = complex of UBE2D1, UBE2E1, CDC27, ANAPC7, UBE2S, ANAPC2, ANAPC11, ANAPC15, ANAPC5, CDC23, ANAPC10, ANAPC16, CDC16, Cdc26, ANAPC4, UBE2C, ANAPC1
  p-FZR1: with phosphorylated residue
Evidence (PubMed): 17485488, 11562349, 9635433, 17234884
Next: step 10

Step 10: Ubiquitinated geminin is degraded by the proteasome
APC/C-dependent degradation of geminin (GMNN) was first demonstrated in Xenopus (McGarry and Kirschner 1998) and was shown to be proteasome-dependent and sensitive to FBXO5 (Emi1)-mediated inhibition of the APC/C:Cdh1 activity in human cells (Machida and Dutta 2007).
Equation: PolyUb-GMNN => 3 Ubiquitin
Location: nucleoplasm
Catalysed by: 26S proteasome, endopeptidase activity
Where:
  26S proteasome = complex of 20S CP, 19S regulatory particle
  20S CP = complex of 2 20S CP outer ring, 2 20S CP inner ring
  20S CP outer ring = complex of PSMA4, PSMA2, PSMA6, PSMA7, PSMA1, PSMA3, PSMA5
  20S CP inner ring = complex of PSMB6, PSMB2, PSMB5, PSMB3, PSMB1, PSMB7, PSMB4
  19S regulatory particle = complex of 19S RP base, 19S RP lid
  19S RP base = complex of PSMC2:PSMC1:PSMD2, PSMD1, RPT3:RPT6, RPT5:RPT4, ADRM1
  PSMC2:PSMC1:PSMD2 = complex of PSMD2, RPT1:RPT2
  RPT1:RPT2 = complex of PSMC1, PSMC2
  RPT3:RPT6 = complex of PSMC5, PSMC4
  RPT5:RPT4 = complex of PSMC6, PSMC3
  19S RP lid = complex of PSMD8, LP2
  LP2 = complex of 19S RP LP3, 19S RP Lid Module 1
  19S RP LP3 = complex of SEM1, PSMD3, PSMD6
  19S RP Lid Module 1 = complex of RPN8:RPN5:RPN9:RPN11, PSMD11
  RPN8:RPN5:RPN9:RPN11 = complex of PSMD7, PSMD13, PSMD12, PSMD14
Evidence (PubMed): 9635433, 17234884

Members (sub-pathways included) (101): ADRM1, ANAPC1, ANAPC10, ANAPC11, ANAPC15, ANAPC16, ANAPC2, ANAPC4, ANAPC5, ANAPC7, CDC16, CDC23, CDC26, CDC27, CDC6, CDT1, FZR1, GMNN, H2AB1, H2AC14, H2AC18, H2AC20, H2AC4, H2AC6, H2AC7, H2AJ, H2AX, H2AZ2, H2BC1, H2BC11, H2BC12, H2BC12L, H2BC13, H2BC14, H2BC15, H2BC17, H2BC21, H2BC26, H2BC3, H2BC4, H2BC5, H2BC9, H3-3A, H3C1, H3C15, H4C1, KPNA1, KPNA6, KPNB1, MCM2, MCM3, MCM4, MCM5, MCM6, MCM7, MCM8, ORC1, ORC2, ORC3, ORC4, ORC5, ORC6, PSMA1, PSMA2, PSMA3, PSMA4, PSMA5, PSMA6, PSMA7, PSMB1, PSMB2, PSMB3, PSMB4, PSMB5, PSMB6, PSMB7, PSMC1, PSMC2, PSMC3, PSMC4, PSMC5, PSMC6, PSMD1, PSMD11, PSMD12, PSMD13, PSMD14, PSMD2, PSMD3, PSMD6, PSMD7, PSMD8, RPS27A, SEM1, UBA52, UBB, UBC, UBE2C, UBE2D1, UBE2E1, UBE2S